Pathway figure: Biosynthesis pathway of PGE2
Paper: Prostaglandin E2 As a Modulator of Viral Infections. Willem J. Sander, et al. Front Physiol. 2017;8:89. PMC5306375, F1
Possible Homo sapiens genes, matched automatically to the figure's text: LOX, GPI, PTGES, COX8A, CPOX, COX5A, COX5B, COX6C, COX7C, COX4I1, COX4I2, COX6A1, COX6A2, COX6B1, COX6B2, COX7A1, COX7A2, COX7B, COX7B2, COX8C, PTGDS, HPGDS, SDHD, BGN, PGPEP1

Caption: The biosynthesis pathway of PGE2. (A) Production of PGE2 is initiated with the liberation of AA by cPLA2. Arachidonic acid can then enter one of three pathways. (B) Lipoxygenase (LOX) converts AA to hydroperoxyeicosatetraenoic acid (HPETE) which is converted to leukotriene A2 (LTA2) and is further converted in the remainder of the leukotriene family (B4–E4) which are mainly responsible for lipid signaling. (C) Cytochrome P450 can also use AA as substrate which subsequently produces 16, 20- hydroxyicosatetraenoic acid (HETE) and 14, 15-epoxyeicosatrienoic acid (EET) which function in autocrine and paracrine signaling. (D) Arachidonic acid is converted to PGH2 by die COX isoenzymes. (E) Prostaglandin H2 is the precursor for all the other prostaglandins and can be converted into PGE2 (via PGE2 synthase [cPGES, mPGES-1 and mPGES-2)], PGD2 (PGD2 synthase), PGI2 (Prostacyclin synthase), TXA2 (TX synthase) which functions as a vasoconstrictor. (F) PGF2α can be produced from PGH2 directly by endoproxide reductase or form PGE2 via 9-ketoreductase. Adapted from Jenkins et al. ().
